Maltose
Mus musculus, Comparative Toxicogenomics Database, MeSH D008320

Interactions in context:
- MGAM protein results in increased metabolism of Maltose (PMID 17585022)
- [MGAM protein results in increased metabolism of Maltose] which results in increased abundance of Glucose (PMID 17585022)

Effects on cell and tissue processes:
- NFE2L2 protein affects the reaction [[sodium arsenite results in increased carbohydrate metabolic process] which results in increased abundance of Maltose], in Liver (PMID 33933676)
- [sodium arsenite results in increased carbohydrate metabolic process] which results in increased abundance of Maltose, in Liver (PMID 33933676)
- SQSTM1 protein affects the reaction [[sodium arsenite results in increased carbohydrate metabolic process] which results in increased abundance of Maltose], in Liver (PMID 33933676)
